Reaction: aldehydo-D-arabinose (MNXM1369503) + pyruvate (MNXM23) = 3-deoxy-D-manno-octulosonate (MNXM734869)
Mass and charge balanced.
Compounds:
- aldehydo-D-arabinose (MNXM1369503; chebi:46983), C5H10O5, charge 0, SMILES O=C[C@@H](O)[C@H](O)[C@H](O)CO
- pyruvate (MNXM23; chebi:15361), C3H3O3, charge -1, SMILES CC(=O)C(=O)[O-]
- 3-deoxy-D-manno-octulosonate (MNXM734869; chebi:16064), C8H13O8, charge -1, SMILES O=C([O-])C(=O)C[C@@H](O)[C@@H](O)[C@H](O)[C@H](O)CO

The same reaction in each source database:
- SABIO-RK: 3-Deoxy-D-manno-octulosonate = Pyruvate + D-Arabinose
- ModelSEED: KDO = Pyruvate + D-ARABINOSE

Names: 3-deoxy-D-manno-octulosonate D-arabinose-lyase (pyruvate-forming); 2-keto-3-deoxyoctonate aldolase; 2-keto-3-deoxyoctonic aldolase; 3-deoxy-D-manno-octulosonate D-arabinose-lyase; 3-deoxy-D-manno-octulosonate aldolase; 3-deoxy-D-manno-octulosonic aldolase; 3-deoxyoctulosonic aldolase; 4.1.2.23-RXN.c; KDOaldolase; 4-hydroxy-2-oxoheptanedioate aldolase
EC numbers: 4.1.2.23 (3-deoxy-D-manno-octulosonate aldolase); 4.1.2.52 (4-hydroxy-2-oxoheptanedioate aldolase)
Source identifiers: SABIO-RK 1726, ModelSEED rxn18928
MetaNetX MNXR132644
